Organism: Lactiplantibacillus plantarum (strain ATCC BAA-793 / NCIMB 8826 / WCFS1) (Lactobacillus plantarum)

Sub-pathway: glutathione from L-cysteine and L-glutamate
Step 1 of 2: Glutathione biosynthesis bifunctional protein GshAB, gene gshAB (lp_2336), UniProt Q88UW5, EC 6.3.2.2, 6.3.2.3
  L-cysteine + L-glutamate + ATP = gamma-L-glutamyl-L-cysteine + ADP + phosphate + H(+) [RHEA:13285]
  gamma-L-glutamyl-L-cysteine + glycine + ATP = glutathione + ADP + phosphate + H(+) [RHEA:13557]
Step 2 of 2: Glutathione biosynthesis bifunctional protein GshAB, gene gshAB (lp_2336), UniProt Q88UW5, EC 6.3.2.2, 6.3.2.3
  L-cysteine + L-glutamate + ATP = gamma-L-glutamyl-L-cysteine + ADP + phosphate + H(+) [RHEA:13285]
  gamma-L-glutamyl-L-cysteine + glycine + ATP = glutathione + ADP + phosphate + H(+) [RHEA:13557]

Pathway: glutathione biosynthesis (sulfur metabolism) in Lactiplantibacillus plantarum (strain ATCC BAA-793 / NCIMB 8826 / WCFS1) (Lactobacillus plantarum).
